Organism: Homo sapiens
Source: LRdb, cell type

Members (5):
1. CCR1, CCR2, CXCR1, CXCR2, CXCR4

Category: neutrophil